Pathway: bialaphos biosynthesis
Organism: Streptomyces viridochromogenes (strain DSM 40736 / JCM 4977 / BCRC 1201 / Tue 494)

Class: Secondary metabolite biosynthesis

Member: 2-hydroxyethylphosphonate dioxygenase, gene hepD, UniProt Q5IW40, EC 1.13.11.72
  2-hydroxyethylphosphonate + O2 = hydroxymethylphosphonate + formate + H(+) [RHEA:34791] PMID:19516340, PMID:19839620, PMID:21381767, PMID:21711001
  Cofactors: Fe(2+)
  Evidence for the pathway: experimental (PMID:19516340, PMID:17632514)
Member: Phosphonoacetaldehyde reductase, gene phpC, UniProt D9XF45, EC 1.1.1.309
  2-hydroxyethylphosphonate + NAD(+) = phosphonoacetaldehyde + NADH + H(+) [RHEA:28078] PMID:17632514
  Cofactors: Fe cation
  Evidence for the pathway: experimental (PMID:17632514, PMID:15616300)
Member: Phosphonoformate cytidylyltransferase, gene phpF, UniProt Q5IW36, EC 2.7.7.93
  phosphonoformate + CTP = CMP-5'-phosphonoformate + diphosphate [RHEA:49428] PMID:17632514
  Function: Catalyzes the displacement of the beta- and gamma-phosphates of CTP by phosphonoformate to produce CMP-5'-phosphonoformate, an intermediate in the biosynthesis of phosphinothricin tripeptide (PTT), also known as bialaphos (BA), a natural-product antibiotic and potent herbicide.
  Evidence for the pathway: experimental (PMID:17632514, PMID:15616300)
Member: Phosphinothricin tripeptide synthetase PhsB, gene phsB, UniProt D9XF49, EC 6.2.1.67
  holo-[peptidyl-carrier protein] + L-alanine + ATP => L-alanyl-[peptidyl-carrier protein] + AMP + diphosphate [RHEA:61800] PMID:16251301
  Cofactors: pantetheine 4'-phosphate
  Function: Involved in the biosynthesis of phosphinothricin tripeptide (PTT), also known as bialaphos (BA), a natural-product antibiotic and potent herbicide (PubMed:16251301). Adenylates L-alanine and loads it onto a peptidyl carrier domain via a thioester linkage to the phosphopanthetheine moiety (PubMed:16251301). Shows weaker activity with aminobutyric acid and L-serine (PubMed:16251301).
  Evidence for the pathway: curator inference (PMID:15574905, PMID:15616300, PMID:16251301)
Member: Phosphinothricin tripeptide synthetase PhsC, gene phsC, UniProt D9XF47, EC 6.2.1.67
  holo-[peptidyl-carrier protein] + L-alanine + ATP => L-alanyl-[peptidyl-carrier protein] + AMP + diphosphate [RHEA:61800] PMID:16251301
  Cofactors: pantetheine 4'-phosphate
  Evidence for the pathway: curator inference (PMID:15574905, PMID:15616300, PMID:16251301)
Member: Phosphinomethylmalate isomerase, gene pmi, UniProt D9XF46, EC 4.2.1.166
  phosphinomethylmalate => phosphinomethylisomalate [RHEA:49504] PMID:11472937
  phosphinomethylmalate => 2-(phosphinatomethylidene)butanedioate + H2O [RHEA:49508] PMID:11472937
  2-(phosphinatomethylidene)butanedioate + H2O => phosphinomethylisomalate [RHEA:49512] PMID:11472937
  Cofactors: [4Fe-4S] cluster
  Evidence for the pathway: experimental (PMID:11472937, PMID:15574905, PMID:15616300)
Member: Phosphonopyruvate decarboxylase, gene ppd, UniProt O86938, EC 4.1.1.82
  3-phosphonopyruvate + H(+) => phosphonoacetaldehyde + CO2 [RHEA:20768]
  Cofactors: thiamine diphosphate, Mg(2+)
  Function: Involved in the biosynthesis of phosphinothricin tripeptide (PTT), also known as bialaphos (BA), a natural-product antibiotic and potent herbicide (PubMed:15616300). Catalyzes the decarboxylation of phosphonopyruvate (PnPy) to generate phosphonoacetaldehyde (PnAA) (By similarity).
  Evidence for the pathway: experimental (PMID:15616300, PMID:9673017)
Member: Phosphoenolpyruvate phosphomutase, gene ppm, UniProt O86937, EC 5.4.2.9
  phosphoenolpyruvate + H(+) = 3-phosphonopyruvate [RHEA:17013]
  Evidence for the pathway: curator inference (PMID:9673017)
